Cocaine (cpd01014) in ModelSEED biochemistry

formula C17H22NO4, charge 1, mass 303.0; SMILES COC(=O)[C@H]1[C@@H](OC(=O)c2ccccc2)C[C@@H]2CC[C@H]1[NH+]2C; InChIKey ZPUCINDJVBIVPJ-LJISPDSOSA-O

Synonyms: (1R,2R,3S,5S)-3-(benzoyloxy)-2-(methoxycarbonyl)-8-methyl-8-azoniabicyclo[3.2.1]octane; beta-Cocain; cocaine cation; l-Cocain

KEGG C01416; MetaCyc CPD-9776; ChEBI 60056; BiGG coke

Formed in:
- Benzoyl-CoA + Methyl ecgonine <=> CoA + Cocaine (rxn15736, EC 2.3.1.-)
- Cocaethylene => Ethanol + Cocaine (rxn42088)
Consumed in:
- Cocaine => Benzoate + 1-Methylpyrrolinium (rxn04558)
- H2O + Cocaine => H+ + Benzoate + Methyl ecgonine (rxn04559, EC 3.1.1.1, 3.1.1.84)
- Cocaine => (E)-Cinnamate (rxn04576)
- H2O + Cocaine <=> H+ + Methanol + Benzoylecgonine (rxn23665, EC 3.1.1.-)
- Ethanol + Cocaine <=> Methanol + Cocaethylene (rxn23666)